Pathway figure: Putative stress signaling pathway in wheat where functional genomics contribute
Paper: From Genetics to Functional Genomics: Improvement in Drought Signaling and Tolerance in Wheat. Hikmet Budak, et al. Front Plant Sci. 2015;6:1012. PMC4652017, FIGURE 2
Text mining of the figure suggests these Homo sapiens genes: MYB, TF, ERF
